Chloroquine Drug Metabolism Action Pathway (SMP0143056, PW144724)

Organism: Homo sapiens
Category: Metabolite Pathway / Drug Action

Compounds and other labels in the diagram
Chloroquine